Regulon: YtrA regulon
Species: Bryantella formatexigens DSM 14469
Database: RegPrecise 3
Biological process: Multidrug resistance; Multidrug efflux; Antibiotic resistance
Regulator family: GntR/Others
Regulator locus tag: BRYFOR_04902
Regulog: YtrA - Clostridia-3
Regulator type: Transcription factor
Size: 3 genes in 1 operons
Method: comparative genomics reconstruction; positions are relative to the first gene's start codon

Regulated operons:
Operon ytrA-ytrB-ytrD
  Site: AGGTGTACTAACATGAATAATACACTT at -51 (score 6.3)
  ytrA (BRYFOR_04902): Transcriptional regulator, GntR family
  ytrB (BRYFOR_04903): ABC-type multidrug transport system, ATPase component
  ytrD (BRYFOR_04904): ABC-type transport system, permease component
